Pathway: fatty acid biosynthesis
Organism: Helicobacter pylori (strain J99 / ATCC 700824) (Campylobacter pylori J99)

Class: Lipid metabolism

Member: Acyl carrier protein, gene acpP (jhp_0506), UniProt Q9ZLS1
  Location: Cytoplasm
  Function: Carrier of the growing fatty acid chain in fatty acid biosynthesis.
  Evidence for the pathway: by sequence model
Member: Beta-ketoacyl-[acyl-carrier-protein] synthase III, gene fabH (jhp_0188), UniProt Q9ZMN0, EC 2.3.1.180
  malonyl-[ACP] + acetyl-CoA + H(+) = 3-oxobutanoyl-[ACP] + CO2 + CoA [RHEA:12080]
  Location: Cytoplasm
  Evidence for the pathway: by sequence model
Member: Enoyl-[acyl-carrier-protein] reductase [NADH] FabI, gene fabI (jhp_0181), UniProt Q9ZMN7, EC 1.3.1.9
  a 2,3-saturated acyl-[ACP] + NAD(+) = a (2E)-enoyl-[ACP] + NADH + H(+) [RHEA:10240]
